Drug group: Aromatase inhibitor
KEGG drug group DG01596

## Class
Antineoplastic

## Members
D00574  Aminoglutethimide (USP/INN)
D07260  Formestane (INN)
D00960  Anastrozole (JP18/USP/INN)  <JP/US>
D00964  Letrozole (JAN/USP/INN)  <JP/US>
D03786  Vorozole (USAN/INN)
D00963  Exemestane (JAN/USP/INN)  <JP/US>
Fadrozole
D07940  Fadrozole (INN)
D02451  Fadrozole hydrochloride (USAN)
D03778  Fadrozole hydrochloride hydrate (JAN)
Liarozole
D03781  Liarozole fumarate (USAN)
D03784  Liarozole hydrochloride (USAN)
D00153  Testolactone (USP/INN)
D03749  Plomestane (USAN/INN)

## Comment
ATC code: L02BG
